MNXR146528: thioredoxin-disulfide reductase (NADPH)

Reaction: H(+) (MNXM1) + an oxidized thioredoxin (MNXM729078) + NADPH (MNXM738702) = NADP(+) (MNXM5) + a reduced thioredoxin (MNXM741335)
Mass and charge balanced.
Compounds:
- H(+) (MNXM1; mnx:PROTON), H, charge 1, SMILES [H+]
- an oxidized thioredoxin (MNXM729078; metacycM:Ox-Thioredoxin), C10H12N4O4S2*4, charge 0, SMILES [*]NC1CSSCC(C([*])=O)NC(=O)C([*])NC(=O)C([*])NC1=O
- NADPH (MNXM738702; chebi:57783), C21H26N7O17P3, charge -4, SMILES NC(=O)C1=CN([C@@H]2O[C@H](COP(=O)([O-])OP(=O)([O-])OC[C@H]3O[C@@H](N4C=NC5=C4N=CN=C5N)[C@H](OP(=O)([O-])[O-])[C@@H]3O)[C@@H](O)[C@H]2O)C=CC1
- NADP(+) (MNXM5; chebi:58349), C21H25N7O17P3, charge -3, SMILES NC(=O)C1=CC=C[N+]([C@@H]2O[C@H](COP(=O)([O-])OP(=O)([O-])OC[C@H]3O[C@@H](N4C=NC5=C4N=CN=C5N)[C@H](OP(=O)([O-])[O-])[C@@H]3O)[C@@H](O)[C@H]2O)=C1
- a reduced thioredoxin (MNXM741335; metacycM:Red-Thioredoxin), C10H14N4O4S2*4, charge 0, SMILES [*]NC(CS)C(=O)NC([*])C(=O)NC([*])C(=O)NC(CS)C([*])=O
EC numbers: 1.8.1.9 (thioredoxin-disulfide reductase (NADPH))

The same reaction in each source database:
- MetaCyc THIOREDOXIN-REDUCT-NADPH-RXN: a reduced thioredoxin + NADP+ <= an oxidized thioredoxin + NADPH + H+
